Target: PCCA
Organism: Homo sapiens
Identifier: P05165
Protein name: Propionyl-CoA carboxylase alpha chain, mitochondrial

Regulation collected from pathway and interaction resources:
- AR (Androgen receptor) regulates transcription of PCCA [HTRIdb; PMID 20610535]
- CTNNB1 (Catenin beta-1) induces transcription of PCCA [TFactS; PMID 12782598]
- FOXP3 (Forkhead box protein P3) regulates transcription of PCCA [HTRIdb; PMID 20554955]
- TP73 (Tumor protein p73) regulates transcription of PCCA [HTRIdb; PMID 21245298]
- Binding partners, no direction known: PCCB [DIP, HINT, HPRD, IntAct; PMID 20725044, 33961781, 11749052]

Intercellular roles and location: extracellular, intracellular, receptor